GPC3
Organism: Homo sapiens
Protein name: Glypican-3

Ligands in cell-cell communication lists:
CD81 (CD81 antigen): listed by Baccin 2019 (via LIANA); most lists have ligand and receptor the other way round
FAT1 (Protocadherin Fat 1): listed by ConnectomeDB2025; PMID 33420124
IHH (Indian hedgehog protein): listed by ConnectomeDB2025; inferred from the human pair; PMID 23665349
LRRTM4 (Leucine-rich repeat transmembrane neuronal protein 4): listed by ConnectomeDB2025; inferred from the human pair; PMID 23911103
WNT3A (Protein Wnt-3a): listed by ConnectomeDB2025; PMID 30963603